iECP_1309: Reactions with no subsystem
Organism: Escherichia coli 536
24 reactions and 27 genes.

reaction | equation | compartment | EC | gene rule | PMID
DGUNC: Diguanylate cyclase | 2 GTP -> Cyclic diguanosine monophosphate + 2 Diphosphate | cytosol | - | ECP_2419 or ECP_0444 or ECP_1506 or ECP_1734 or ECP_1889 or ECP_1486 or ECP_1733 or ECP_0848 | -
HEPK2: LPS heptose kinase II (LPS core synthesis) | ATP + Heptosyl-phospho-heptosyl-heptosyl-kdo2-lipidA -> ADP + H+ + Phospho-heptosyl-phospho-heptosyl-heptosyl-kdo2-lipidA | cytosol | - | ECP_3725 | -
GLCTR2: Glucosyltransferase II (LPS core synthesis) | Galactosyl-glucosyl-inner core oligosaccharide lipid A + UDPglucose -> Glucosyl-galactosyl-glucosyl-inner core oligosaccharide lipid A + H+ + UDP | cytosol | - | ECP_3727 | -
GLCTR3: Glucosyltransferase III (LPS core synthesis) | Glucosyl-galactosyl-glucosyl-inner core oligosaccharide lipid A + UDPglucose -> Glucosyl-glucosyl-galactosyl-glucosyl-inner core oligosaccharide lipid A + H+ + UDP | cytosol | - | ECP_3724 | -
DHACOAH: 2,3-dehydroadipyl-CoA hydratase | 2,3-dehydroadipyl-CoA + H2O -> (3S)-3-Hydroxyadipyl-CoA | cytosol | 4.2.1.17 | ECP_4059 or ECP_2379 | -
ACOAD5: Acyl-CoA dehydrogenase (dodecanoyl-CoA) | Dodecanoyl-CoA (n-C12:0CoA) + Nicotinamide adenine dinucleotide -> Trans-Dodec-2-enoyl-CoA + H+ + Nicotinamide adenine dinucleotide - reduced | cytosol | - | ECP_0251 | -
SBDH: L-sorbosone dehydrogenase | Nicotinamide adenine dinucleotide phosphate + D-Sorbitol 6-phosphate -> H+ + Nicotinamide adenine dinucleotide phosphate - reduced + Sorbose 1-phosphate | cytosol | - | ECP_4233 | -
ACOAD7: Acyl-CoA dehydrogenase (hexadecanoyl-CoA) | Nicotinamide adenine dinucleotide + Palmitoyl-CoA (n-C16:0CoA) -> H+ + Trans-Hexadec-2-enoyl-CoA + Nicotinamide adenine dinucleotide - reduced | cytosol | - | ECP_0251 | -
NICRNS: Nicotinate D-ribonucleotide synthase (ATP) | ATP + Nicotinate D-ribonucleoside -> ADP + H+ + Nicotinate D-ribonucleotide | cytosol | 2.7.1.173 | ECP_4152 or ECP_4151 or ECP_4154 | -
URFGTT | 2-Octaprenyl-6-methoxy-1,4-benzoquinone + S-Adenosyl-L-methionine -> 2-Octaprenyl-3-methyl-6-methoxy-1,4-benzoquinone + S-Adenosyl-L-homocysteine + H+ | cytosol | 2.1.1.163, 2.1.1.201 | ECP_4048 | -
ACOAD4: Acyl-CoA dehydrogenase (decanoyl-CoA) | Decanoyl-CoA (n-C10:0CoA) + Nicotinamide adenine dinucleotide -> Trans-Dec-2-enoyl-CoA + H+ + Nicotinamide adenine dinucleotide - reduced | cytosol | 1.3.99.3 | ECP_0251 | -
AH6PI: Arabino-3-hexulose-6-P Isomerase | Arabino-3-hexulose-6-P -> D-Fructose 6-phosphate | cytosol | - | ECP_4027 | -
ACOAD2: Acyl-CoA dehydrogenase (hexanoyl-CoA) | H+ + Trans-Hex-2-enoyl-CoA + Nicotinamide adenine dinucleotide - reduced -> Hexanoyl-CoA (n-C6:0CoA) + Nicotinamide adenine dinucleotide | cytosol | 1.3.1.44 | ECP_0251 | -
ACOAD3: Acyl-CoA dehydrogenase (octanoyl-CoA) | Nicotinamide adenine dinucleotide + Octanoyl-CoA (n-C8:0CoA) -> H+ + Nicotinamide adenine dinucleotide - reduced + Trans-Oct-2-enoyl-CoA | cytosol | 1.3.99.3 | ECP_0251 | -
ACOAD6: Acyl-CoA dehydrogenase (tetradecanoyl-CoA) | Nicotinamide adenine dinucleotide + Tetradecanoyl-CoA (n-C14:0CoA) -> H+ + Nicotinamide adenine dinucleotide - reduced + Trans-Tetradec-2-enoyl-CoA | cytosol | 1.3.99.3 | ECP_0251 | -
NMNHYD: Nicotinamide ribonucleotide phosphohydrolase | H2O + NMN -> Phosphate + N Ribosylnicotinamide | cytosol | 3.1.3.5, 3.1.3.- | ECP_4152 or ECP_4151 or ECP_4154 | -
RAFH: Raffinose hydrolyzing enzyme | H2O + Raffinose C18H32O16 -> D-Fructose + Melibiose | cytosol | 3.2.1.26 | ECP_2753 or ECP_2388 | -
3HBCOAHL: 3-hydroxyisobutyryl-CoA hydrolase | (S)-3-Hydroxyisobutyryl-CoA + H2O -> 3-Hydroxy-2-methylpropanoate + Coenzyme A + H+ | cytosol | 3.1.2.4 | ECP_4456 | -
UAG4Ei_copy2: UDP-N-acetylglucosamine 4-epimerase | UDP-N-acetyl-D-glucosamine -> UDP-N-acetyl-D-galactosamine | cytosol | 5.1.3.7, 5.1.3.2 | ECP_2076 | -
DMALRED: (S)-Malate:(acceptor) oxidoreductase | Flavin adenine dinucleotide oxidized + L-Malate -> Flavin adenine dinucleotide reduced + Oxaloacetate | cytosol | 1.1.5.4 | ECP_2252 | -
AMMQT8_2: S-adenosylmethione:2-demethylmenaquinone methyltransferase | 2-Demethylmenaquinone 8 + S-Adenosyl-L-methionine -> S-Adenosyl-L-homocysteine + H+ + Menaquinone 8 | cytosol | - | ECP_4048 | -
PDHcr: Pyruvate dehydrogenase (dihydrolipoamide dehydrogenase) reversible | Dihydrolipoamide C8H17NOS2 + Nicotinamide adenine dinucleotide -> H+ + Lipoamide C8H15NOS2 + Nicotinamide adenine dinucleotide - reduced | cytosol | 1.8.1.4 | ECP_4276 | -
PPOR: Phenylpyruvate:oxygen oxidoreductase (hydroxylating,decarboxylating) | O2 + Phenylpyruvate -> 2-Hydroxyphenylacetate + CO2 | cytosol | 1.13.11.27 | ECP_4457 | -
FFSD: Beta-fructofuranosidase | H2O + Sucrose 6-phosphate -> D-Fructose + D-Glucose 6-phosphate | cytosol | 3.2.1.26 | ECP_2753 or ECP_2388 | -